Functions of NgBR include regulating cholesterol trafficking via directly binding to NPC2, hepatic FFA and TG metabolism through inhibiting LXRA transcription in an AMPKA‐dependent pathway
Research advances on neurite outgrowth inhibitor B receptor. Rui Zhang, et al. J Cell Mol Med. 2020 Jul;24(14):7697-7705. PMC7348171, F2

The functions of NgBR include regulating cholesterol trafficking via directly binding to NPC2, hepatic FFA and TG metabolism through inhibiting LXRα transcription in an AMPKα‐dependent pathway. In addition, NgBR facilitates dolichol synthesis and further induces protein N‐glycosylation when binds to hCIT and Nogo‐B/NgBR axis promotes vascular remodelling and angiogenesis via VEGF‐mediated Akt phosphorylation. Particularly, sNogo‐B/NgBR lead to improved diabetic glomerulopathy by dampening VEGF‐A signalling and reducing eNOS, Akt and GSK3β phosphorylation. Moreover, NgBR regulates tumorigenesis via Ras‐related PI‐3K/Akt and Raf‐1/ERK pathways. Finally, NgBR deficiency contributes to PD and inhibits axon outgrowth. Endoplasmic reticulum (ER); estrogen receptor alpha (ERα); free fatty acid (FFA); Triglyceride (TG); Vascular smooth muscle cells (VSMC)

Possible Homo sapiens genes, matched automatically to the figure's text: FASN, RAF1, TG, NPC2, MDM2, GSK3B, VEGFA
